Relations of Homo sapiens TMEM150C in Comparative Toxicogenomics Database, through Pathway Commons
This database curates links between chemicals and genes. Its gene-to-gene pairs are inferred by rule, often only because both genes are linked to the same chemical, so the cited papers may not show a direct effect.

TMEM150C has its expression controlled by NOG [PMID 27188386].
TMEM150C is affected by (+)-catechin [PMID 24763279]; 17beta-estradiol [PMID 31614463]; 5-fluorouracil [PMID 24737281]; N(alpha)-methyl-L-tryptophan [PMID 31054353]; S-(1,2-dichlorovinyl)-L-cysteine [PMID 35811015]; aflatoxin B1 [PMID 30157460]; all-trans-retinoic acid [PMID 21934132]; benzo[a]pyrene [PMID 27901495]; bis(2-ethylhexyl) phthalate [PMID 31163220]; cadmium atom [PMID 35301059]; coumestrol [PMID 19167446]; dimethyl sulfoxide [PMID 24834073]; dorsomorphin [PMID 27188386]; lipopolysaccharide [PMID 35811015]; mercury dibromide [PMID 27188386]; paracetamol [PMID 26690555]; perfluorononanoic acid [PMID 32588087]; phenylmercury acetate [PMID 26272509, 27188386]; silicon dioxide [PMID 25895662]; triclosan [PMID 30510588]; valproic acid [PMID 23179753, 24935251, 27188386].